Reaction: H2O + alpha-2,8-linked polymer of sialic acid <-> alpha-2,8-linked polymer of sialic acid (SABIO-RK)

Bacteriophage K1F: endo-alpha-sialidase (EC 3.2.1.129), Q04830. Source: Purification and properties of a bacteriophage-induced endo-N-acetylneuraminidase specific for poly-alpha-2,8-sialosyl carbohydrate units (PMID 3546309).
  - alpha-2,8-linked polymer of sialic acid + H2O => alpha-2,8-linked polymer of sialic acid; recombinant; pH 7.4, 37 °C; concentration(alpha-2,8-linked polymer of sialic acid) 2 to 6 mg/ml, Km(alpha-2,8-linked polymer of sialic acid) 5.1e-05 M, Vmax 0.0006 mol s^-1 g^-1
  - H2O + alpha-2,8-linked polymer of sialic acid => alpha-2,8-linked polymer of sialic acid; recombinant; pH 7.4, 37 °C; Km(alpha-2,8-linked polymer of sialic acid) 7.1e-05 M, Vmax 0.0003167 mol s^-1 g^-1, concentration(alpha-2,8-linked polymer of sialic acid) 2 to 6 mg/ml
  - alpha-2,8-linked polymer of sialic acid + H2O => alpha-2,8-linked polymer of sialic acid; recombinant; pH 7.4, 37 °C; concentration(alpha-2,8-linked polymer of sialic acid) 2 to 6 mg/ml, Vmax 0.0012 mol s^-1 g^-1, Km(alpha-2,8-linked polymer of sialic acid) 0.0016 M
  - alpha-2,8-linked polymer of sialic acid + H2O => alpha-2,8-linked polymer of sialic acid; recombinant; pH 7.4, 37 °C; Km(alpha-2,8-linked polymer of sialic acid) 0.0012 M, Vmax 0.0003 mol s^-1 g^-1, concentration(alpha-2,8-linked polymer of sialic acid) 2 to 6 mg/ml